Protein: GFAP (glial fibrillary acidic protein)
Organism: Homo sapiens
Source: PhosphoSitePlus regulatory sites
Protein type: Cytoskeletal
UniProt: P14136

Modified sites with a known effect (6):
- T7 phosphorylation: _MERRRItSAARRSY | domain Filament_head | function: protein stabilization | PMID 12177195
- S8 phosphorylation: MERRRITsAARRSYV | domain Filament_head | function: molecular association, regulation; protein stabilization | protein binding: fascin (induced) | PMID 12177195; 19170683
- S13 phosphorylation: ITSAARRsYVSSGEM | domain Filament_head | function: molecular association, regulation; protein stabilization; protein processing; intracellular localization | protein binding: fascin (induced) | note: GFAP aggregation induced; promotes GFAP cleavage by caspase-6 | PMID 12177195; 19170683; 31682229
- S17 phosphorylation: ARRSYVSsGEMMVGG | domain Filament_head | function: protein stabilization | PMID 12177195
- S38 phosphorylation: LGPGTRLsLARMPPP | domain Filament_head | function: protein stabilization | PMID 12177195
- Y242 phosphorylation: LKEIRTQyEAMASSN | domain Filament | process: cytoskeletal reorganization | PMID 24003221
